Repressor
Organism: Homo sapiens
Source: UniProt keyword, keyword

Members (629):
1. ACTR6, AEBP1, AEBP2, AGO1, AGO2, AHR, AJUBA, AKIRIN2, ALX1, ANP32A, APBB1, APEX1, ARHGAP35, ARID5A, ASCL3, ASXL1, ASXL2, ASXL3, ATF3, ATF4, ATF7IP, ATF7IP2, ATXN1, ATXN1L, BACH1, BACH2, BAHD1, BANP, BATF, BATF3, BAZ2A, BCL11A, BCL11B, BCL6, BCLAF1, BCOR, BCORL1, BEND3, BEND5, BEND6, BHLHA15, BHLHE22, BHLHE40, BHLHE41, BIRC5, BMI1, BRMS1, BRMS1L, C1D, CASP8AP2
2. CBFA2T2, CBFA2T3, CBX2, CBX3, CBX4, CBX6, CBX7, CBX8, CC2D1A, CCAR1, CCAR2, CCDC85B, CCNC, CCND1, CDCA7L, CDK8, CDYL, CELF2, CENPU, CHCHD3, CHD8, CHMP1A, CIART, CIC, CIPC, CIR1, CIRBP, CITED2, CNBP, CNOT1, CNOT2, CNOT3, CNOT7, CNOT8, CNOT9, CPEB1, CPEB3, CPNE1, CREB3, CREBRF, CREM, CRY1, CRY2, CTBP1, CTBP2, CTCF, CTCFL, CUX1, CXXC5, DACH1
3. DACH2, DAXX, DDIT3, DEDD, DEPDC1, DHX36, DLX1, DMAP1, DMBX1, DNAJC3, DNMT1, DNMT3A, DNMT3B, DPF3, DPRX, DR1, DRAP1, DUXA, E2F6, E2F7, E2F8, E4F1, EED, EFCAB6, EID1, EID2, EID2B, EID3, EIF4G2, ELF3, ELK3, ELK4, EMSY, ENO1, ERF, ESX1, ETV3, ETV6, ETV7, EWSR1, EZH1, EZH2, FASLG, FERD3L, FEZF1, FEZF2, FIZ1, FMR1, FOXA1, FOXC1
4. FOXD3, FOXK1, FOXK2, FOXN3, FOXP1, FOXP2, FOXP3, FOXP4, FOXR1, FOXS1, FSBP, GATA1, GATAD2A, GATAD2B, GFI1B, GLI2, GLI3, GLIS1, GLIS2, GLIS3, GON4L, GPS2, GRB7, GZF1, HBP1, HDAC1, HDAC11, HDAC2, HDAC3, HDAC4, HDAC5, HDAC6, HDAC7, HDAC8, HDAC9, HDGF, HELT, HES1, HES2, HES3, HES4, HES5, HES6, HES7, HEXIM1, HEXIM2, HEY1, HEY2, HEYL, HHEX
5. HIC1, HIC2, HIF3A, HINFP, HIRA, HMX1, HNF4A, HNRNPDL, HNRNPK, HNRNPU, HNRNPUL1, HOPX, HSF4, HSF5, HSPA8, ID1, ID2, ID3, ID4, IER5, IFI16, IKZF1, IKZF4, IKZF5, IMPACT, INSM1, IRF1, IRF2, IRF2BP1, IRF2BP2, IRF8, IRX3, ITGB3BP, JARID2, JDP2, JPH2, KAT6A, KAT6B, KCNIP3, KCTD1, KDM1A, KDM1B, KDM2A, KDM2B, KDM5B, KDM5C, KIF7, KLF10, KLF11, KLF12
6. KLF13, KLF17, KLF3, KLF8, KLHL31, KMT5A, KMT5B, KMT5C, L3MBTL1, LARP1, LCOR, LIMD1, LIN54, LMCD1, LOXL2, LRIF1, LRRFIP1, LSM14A, LYAR, MAF, MAF1, MAFB, MAFF, MAFG, MAFK, MAGEL2, MAPK1, MAX, MBD3L1, MBD3L3, MBD3L4, MECP2, MED12, MED12L, MED13, MED13L, MEN1, MEOX1, MGA, MIER1, MIER2, MIER3, MLX, MLXIPL, MNDA, MNT, MPHOSPH8, MSC, MSX1, MSX2
7. MTA1, MXD1, MXD3, MXD4, MXI1, MYBBP1A, MYEF2, MYPOP, MYT1L, NAB1, NAB2, NACC1, NACC2, NANOG, NANOS1, NCOA5, NCOR1, NCOR2, NELFA, NELFB, NELFCD, NELFE, NFATC1, NFE2L1, NFE4, NFIL3, NFKB2, NFKBIZ, NFX1, NGDN, NKAP, NKRF, NKX2-1, NKX3-1, NKX3-2, NKX6-1, NKX6-2, NOC2L, NOCT, NONO, NR0B1, NR0B2, NR1D1, NR1D2, NR1H4, NR2C1, NR2C2, NR2E1, NR2E3, NR2F1
8. NR2F6, NSD1, NUPR2, PA2G4, PAIP2B, PATZ1, PAX4, PAX6, PBX1, PCGF1, PCGF2, PCGF3, PCGF5, PCGF6, PELP1, PHB2, PHF1, PHF12, PHF19, PHF21A, PIAS4, POU3F1, POU4F2, PPHLN1, PPP1R13L, PPP1R8, PRAME, PRDM1, PRDM12, PRDM15, PRDM16, PRDM5, PRDM6, PRMT5, PRMT6, PROX1, PSPC1, PTBP1, PTBP3, PUF60, PURB, RAD21, RB1, RBAK, RBBP4, RBBP7, RBL1, RBL2, RBM14, RBMX
9. RBPJ, RC3H2, RCOR1, RCOR2, RCOR3, RELB, RERE, REST, RFX3, RGS12, RING1, RIOX1, RIPPLY1, RIPPLY3, RNF2, RREB1, RRP8, RUNX1, RUNX1T1, RYBP, SAFB, SAFB2, SALL1, SAMD11, SAMD4A, SAMD4B, SAP130, SAP18, SAP25, SAP30, SAP30BP, SAP30L, SATB1, SATB2, SBNO2, SCAI, SCMH1, SCML1, SCML2, SCML4, SCRT1, SETDB1, SF1, SFMBT1, SFMBT2, SFPQ, SFSWAP, SIN3A, SIN3B, SIRT7
10. SIX1, SIX3, SKOR1, SKOR2, SLIRP, SLTM, SMARCA4, SMYD1, SNAI2, SNAI3, SOX13, SOX14, SOX15, SOX30, SOX6, SP1, SP3, SPEN, SPINDOC, SRSF4, SRSF6, SRSF7, SRSF9, SRY, ST18, SUDS3, SUPT4H1, SUPT5H, SUV39H1, SUV39H2, SUZ12, TARDBP, TASOR, TBL1XR1, TBX18, TBX19, TBX21, TBX3, TCEAL7, TCERG1, TCF25, TCF7, TCF7L1, TCF7L2, TCP10L, TENM1, TENM2, TET1, TFEC, TGIF1
11. THAP11, THAP5, TLE1, TLE2, TLE3, TLE4, TLE5, TMF1, TP53, TPRX2, TRA2B, TRIM22, TRIM24, TRIM27, TRIM28, TRIM33, TRIM37, TRPS1, TSC22D1, TSC22D4, TSHZ1, TSHZ2, TSHZ3, TWIST1, TWIST2, U2AF2, UHRF1, UNK, URI1, UXT, VSX2, WTIP, WWC1, WWC2, WWC3, YAP1, YBX1, YBX3, YLPM1, YY1, YY2, ZBED2, ZBED6, ZBTB1, ZBTB14, ZBTB16, ZBTB18, ZBTB32, ZBTB33, ZBTB38
12. ZBTB4, ZBTB42, ZBTB7A, ZBTB7B, ZC3H12A, ZC3H8, ZEB1, ZEB2, ZFHX3, ZFHX4, ZFP57, ZFP90, ZFPM1, ZFPM2, ZGLP1, ZGPAT, ZHX1, ZHX2, ZHX3, ZIC2, ZIK1, ZKSCAN3, ZMYND11, ZNF12, ZNF131, ZNF133, ZNF136, ZNF138, ZNF140, ZNF141, ZNF148, ZNF174, ZNF175, ZNF202, ZNF217, ZNF219, ZNF224, ZNF24, ZNF253, ZNF256, ZNF263, ZNF268, ZNF274, ZNF275, ZNF281, ZNF282, ZNF300, ZNF318, ZNF350, ZNF354C
13. ZNF366, ZNF382, ZNF396, ZNF397, ZNF418, ZNF423, ZNF431, ZNF438, ZNF488, ZNF496, ZNF503, ZNF521, ZNF540, ZNF541, ZNF589, ZNF606, ZNF608, ZNF638, ZNF639, ZNF649, ZNF652, ZNF653, ZNF658, ZNF703, ZNF706, ZNF746, ZNF85, ZNF91, ZNF93